Biosynthesis of paucinodin in Paucibacter aquatile B51

Organism: Paucibacter aquatile B51 (NCBI taxon 2993315)
Biosynthetic class: ribosomal, RiPP (RiPP type Lasso peptide)
Locus: GCA_027863535.1, positions 3559000-3565000. Evidence linking the locus to the compound: Correlation of genomic and metabolomic data [doi:10.1111/jpy.13412]
Annotation: completeness complete, quality low, entry retired (Invalid locus information GCA_027863535.1).

Compounds
- paucinodin: class Macrocyclic; structure evidence: Mass spectrometry [doi:10.1111/jpy.13412]

References: doi:10.1111/jpy.13412